# 7,12-Dimethylbenz[a]anthracene + Oxygen + NADPH + H+ <=> 1a,11b-Dihydro-4,9-dimethylbenz[a]anthra[3,4-b]oxirene + H2O + NADP+
KEGG reaction R09416

[Equation]
7,12-Dimethylbenz[a]anthracene + Oxygen + NADPH + H+ <=> 1a,11b-Dihydro-4,9-dimethylbenz[a]anthra[3,4-b]oxirene + H2O + NADP+

[Compounds]
* H2O (C00001, H2O)
* NADPH (C00005, C21H30N7O17P3)
* NADP+ (C00006, C21H29N7O17P3)
* Oxygen (C00007, O2)
* H+ (C00080, H)
* 7,12-Dimethylbenz[a]anthracene (C19488, C20H16)
* 1a,11b-Dihydro-4,9-dimethylbenz[a]anthra[3,4-b]oxirene (C19489, C20H16O)

[Substrate-product pairs]
* NADPH / NADP+ (RC00001)
* 7,12-Dimethylbenz[a]anthracene / 1a,11b-Dihydro-4,9-dimethylbenz[a]anthra[3,4-b]oxirene (RC01445)

[Pathways]
* Metabolism of xenobiotics by cytochrome P450 (map00980)

[Enzymes]
* unspecific monooxygenase (EC 1.14.14.1)

[Orthologs]
* cytochrome P450 family 1 subfamily B1 (CYP1B1, K07410): human CYP1B1

[Comment]
* CYP1B1
